MNXR191373: reduced coenzyme F420:NADP+ oxidoreductase

Reaction: coenzyme gamma-F420-2 (MNXM1364225) + NADPH (MNXM738702) = Reduced coenzyme F420 (MNXM1370085) + 3 H(+) (MNXM1) + NADP(+) (MNXM5)
Mass and charge balanced.
Compounds:
- coenzyme gamma-F420-2 (MNXM1364225; chebi:16848), C29H36N5O18P, charge 0, SMILES C[C@H](OP(=O)(O)OC[C@@H](O)[C@@H](O)[C@@H](O)CN1C2=CC(O)=CC=C2C=C2C(=O)NC(=O)N=C21)C(=O)N[C@@H](CCC(=O)N[C@@H](CCC(=O)O)C(=O)O)C(=O)O
- NADPH (MNXM738702; chebi:57783), C21H26N7O17P3, charge -4, SMILES NC(=O)C1=CN([C@@H]2O[C@H](COP(=O)([O-])OP(=O)([O-])OC[C@H]3O[C@@H](N4C=NC5=C4N=CN=C5N)[C@H](OP(=O)([O-])[O-])[C@@H]3O)[C@@H](O)[C@H]2O)C=CC1
- Reduced coenzyme F420 (MNXM1370085; seedM:cpd00792), C29H34N5O18P, charge -4, SMILES C[C@H](OP(=O)([O-])OC[C@@H](O)[C@@H](O)[C@@H](O)CN1C2=CC(O)=CC=C2CC2C(=O)NC(=O)N=C21)C(=O)N[C@@H](CCC(=O)N[C@@H](CCC(=O)[O-])C(=O)[O-])C(=O)[O-]
- H(+) (MNXM1; mnx:PROTON), H, charge 1, SMILES [H+]
- NADP(+) (MNXM5; chebi:58349), C21H25N7O17P3, charge -3, SMILES NC(=O)C1=CC=C[N+]([C@@H]2O[C@H](COP(=O)([O-])OP(=O)([O-])OC[C@H]3O[C@@H](N4C=NC5=C4N=CN=C5N)[C@H](OP(=O)([O-])[O-])[C@@H]3O)[C@@H](O)[C@H]2O)=C1
EC numbers: 1.5.1.40 (8-hydroxy-5-deazaflavin:NADPH oxidoreductase)

The same reaction in each source database:
- ModelSEED rxn16596 (reduced coenzyme F420:NADP+ oxidoreductase; R09749): NADP + Reduced coenzyme F420 = NADPH + 2 H+ + Coenzyme F420
- ModelSEED rxn22913 (8-hydroxy-5-deazaflavin:NADPH oxidoreductase; 8-OH-5dFl:NADPH oxidoreductase; RXN-12450.c; reduced coenzyme F420:NADP+ oxidoreductase): NADP + Reduced coenzyme F420 = NADPH + 2 H+ + coenzyme F420-2
